PR:O22476-1
Arabidopsis thaliana, iPTMnet

Note: the organism is that of the substrates

Substrates (phosphorylation sites) (5):
- BAK1 (BRI1-associated receptor kinase): S290 (PRO); T312 (PRO); T446 (PRO); T449 (PRO); T455 (PRO); PMID 18694562
- BRI1 (Leucine-rich receptor-like protein kinase family protein): S1162 (PRO); S1168 (PRO); S838 (PRO); S858 (PRO); S891 (PRO); T1180 (PRO); T872 (PRO); T880 (PRO); T982 (PRO); Y1052 (PRO); Y1057 (PRO); Y1072 (PRO); Y831 (PRO); Y956 (PRO); PMID 15935775, 11268216, 15894717, 22891071, 19124768, 20514242
- BSK1 (BR-signaling kinase 1): S230 (PRO); PMID 18653891
- BKI1 (BRI1 kinase inhibitor 1): S270 (PRO); S274 (PRO); Y211 (PRO); PMID 22075146, 21289069
- CDG1 (Protein kinase superfamily protein): S234 (PRO); S44 (PRO); S47 (PRO); PMID 21855796
